iRM23NL: Genome-scale metabolic model of Rothia mucilaginosa DSM20746 (BioModels MODEL2310240001): Lipoic acid metabolism
Organism: Rothia mucilaginosa ATCC 25296
3 reactions and 2 genes.

1. Glycine-cleavage complex, EC 1.4.4.2
   Glycine + H+ + Lipoylprotein S2X -> S Aminomethyldihydrolipoylprotein CH6NS2X + CO2  (cytosol)
   Genes: ROTMU0001_RS03640
   KEGG R03425; MetaNetX MNXR100067

2. Glycine cleavage complex, EC 2.1.2.10
   S Aminomethyldihydrolipoylprotein CH6NS2X + 5,6,7,8-Tetrahydrofolate -> Dihydrolipolprotein H2S2X + 5,10-Methylenetetrahydrofolate + Ammonium  (cytosol)
   Genes: gcvT
   KEGG R04125; MetaNetX MNXR100068

3. Glycine-cleavage complex, EC 1.8.1.4
   Dihydrolipolprotein H2S2X + NAD+ -> H+ + Lipoylprotein S2X + NADH  (cytosol)
   Genes: ROTMU0001_RS03640
   KEGG R03815; MetaNetX MNXR100069